HSF1 (SGD:S000003041)
Organism: Saccharomyces cerevisiae S288C
Type: Gene Ontology causal activity model

Annotated activities:
- HSF1 has DNA-binding transcription factor activity [direct assay: PMID 3044612]
- HSF1 acts in regulation of translation in response to stress [direct assay: PMID 31124783]
- HSF1 acts in positive regulation of transcription by RNA polymerase II (input SSA2) [mutant phenotype: PMID 27320198]
- HSF1 acts in regulation of transcription by RNA polymerase II [direct assay: PMID 3044612]
- HSF1 acts in positive regulation of transcription by RNA polymerase II (input HSP42) [mutant phenotype: PMID 27320198]
- HSF1 acts in positive regulation of transcription by RNA polymerase II (input MDJ1) [mutant phenotype: PMID 27320198]
- HSF1 acts in positive regulation of transcription by RNA polymerase II (part of cellular response to heat; input HSC82) [mutant phenotype: PMID 9296388]
- HSF1 acts in negative regulation of TORC1 signaling [mutant phenotype: PMID 18270585]
- HSF1 acts in positive regulation of transcription by RNA polymerase II (input SIS1) [mutant phenotype: PMID 27320198]
- HSF1 acts in positive regulation of transcription by RNA polymerase II (input HCH1) [mutant phenotype: PMID 27320198]
- HSF1 acts in positive regulation of transcription by RNA polymerase II (part of cellular response to heat; input HSP82) [mutant phenotype: PMID 9296388]
- HSF1 acts in positive regulation of transcription by RNA polymerase II (input AHA1) [mutant phenotype: PMID 27320198]
- HSF1 acts in positive regulation of transcription by RNA polymerase II (input YDJ1) [mutant phenotype: PMID 27320198]
- HSF1 acts in positive regulation of transcription by RNA polymerase II (input FES1) [mutant phenotype: PMID 27320198]
- HSF1 acts in positive regulation of transcription by RNA polymerase II (input MBF1) [mutant phenotype: PMID 27320198]
- HSF1 acts in positive regulation of transcription by RNA polymerase II (input STI1) [mutant phenotype: PMID 27320198]
- HSF1 acts in positive regulation of transcription by RNA polymerase II (input BTN2) [mutant phenotype: PMID 27320198]
- HSF1 acts in positive regulation of transcription by RNA polymerase II (input CPR6) [mutant phenotype: PMID 27320198]
- HSF1 acts in positive regulation of transcription by RNA polymerase II (input SSA1) [mutant phenotype: PMID 27320198]
- HSF1 acts in positive regulation of transcription by RNA polymerase II (input CUR1) [mutant phenotype: PMID 27320198]
- HSF1 acts in positive regulation of transcription by RNA polymerase II (input HSP82) [mutant phenotype: PMID 27320198]
- HSF1 acts in positive regulation of transcription by RNA polymerase II (input HSC82) [mutant phenotype: PMID 27320198]
- HSF1 acts in positive regulation of transcription by RNA polymerase II (input HSP78) [mutant phenotype: PMID 27320198]
- HSF1 acts in response to heat [mutant phenotype: PMID 8985158]
- HSF1 acts in positive regulation of transcription by RNA polymerase II (input HSP104) [mutant phenotype: PMID 27320198]
- HSF1 acts in regulation of establishment of protein localization to chromosome (part of cellular response to heat; input core mediator complex) [mutant phenotype: PMID 23447536]
- HSF1 has sequence-specific DNA binding [high throughput direct assay: PMID 19111667]
Other statements:
- HSF1 (located in mitochondrion) [high throughput direct assay: PMID 16823961]
- HSF1 (located in nucleus) [direct assay: PMID 12821147]